MNXR156288: 12methedecACP c exchange

Reaction: 12methedecACP c (MNXM1091594) [side 1] = 12methedecACP c (MNXM1091594) [side 2]
Mass and charge balanced. Transport between compartments.
Compounds:
- 12methedecACP c (MNXM1091594; biggM:12methedec)

The same reaction in each source database:
- BiGG EX_12methedec_e (12methedecACP c exchange): 12methedecACP c [model boundary] = 12methedecACP c [extracellular]
